# XylR regulon

Organism: Bacteroides dorei DSM 17855
Source: RegPrecise 3
Regulator type: Transcription factor
Regulation mode: repressor
Size: 6 genes in 4 operons
Method: comparative genomics reconstruction; positions are relative to the first gene's start codon

Regulated operons:
Operon xylE
  Site: GTTATTGTATTTATTACGAAAAC at -41 (score 5.9)
  xylE (BACDOR_00759): D-xylose proton-symporter XylE
Operon xylR-xylB-xylA
  Sites: TATATTGTAGTGTATATGATAAG at -103 (score 5.1); CATATTGTATAATAGATGATATT at -70 (score 4.9)
  xylR (BACDOR_00865): Predicted regulator of xylose utilization, NrtR family
  xylB (BACDOR_00866): Xylulose kinase (EC 2.7.1.17)
  xylA (BACDOR_00867): Xylose isomerase (EC 5.3.1.5)
Operon SSF48208
  Sites: ATAATTGTTTTTTAGACAATAAA at -91 (score 4.6); ATATTTGTACATTATACAATATC at -31 (score 5.1)
  SSF48208 (BACDOR_04539): hypothetical Six-hairpin glycosidase-like
Operon GH3_Xyl
  Site: CTTTTCGTACAAAAAACAATATC at -110 (score 5.6)
  GH3_Xyl (BACDOR_01992): Glycoside hydrolase family 3, candidate beta-glycosidase

Biological process: Xylose utilization
Effector: Xylose
Regulator family: NrtR
Regulator locus tag: BACDOR_00865
Regulog: XylR - Bacteroidaceae
